(3Z)-2-oxohex-3-enedioate (cpd25593) in ModelSEED biochemistry

formula C6H4O5, charge -2, mass 158.0; SMILES O=C([O-])C/C=C\C(=O)C(=O)[O-]; InChIKey QTHJXLFFFTVYJC-UPHRSURJSA-L

Synonyms: (3Z)-5-oxohex-3-enedioate

MetaCyc CPD-9167; ChEBI 64011

Formed in:
- 2-Hydroxymuconate <=> (3Z)-2-oxohex-3-enedioate (rxn25191, EC 5.3.2.-)
- H2O + o-Aminomuconate => NH3 + (3Z)-2-oxohex-3-enedioate (rxn25192)
Consumed in:
- H+ + (3Z)-2-oxohex-3-enedioate => CO2 + 2-keto-4-pentenoate (rxn20892)